Possible Homo sapiens genes, matched automatically to the figure's text: AGXT, SPTLC1, MAPKAP1, MED23, ABCC9, BUB1B, GLI3, PCBD1, TFPI, GDF1, CCL4, CERS1, CCL4L1, SMG1, TSPO, CHRM3, PC, CAPNS1, CHSY1, ARID1B, MAPK1, MAPK3, MAPK11, MAPK12, MAPK13, MAPK14, MAPK8, MAPK9, MAPK10, MIP, TNPO1, MIPEP, MAFIP

Caption: (A) Schematic representation of the HOG pathway. (B) Outline of the de novo sphingolipid synthesis pathway in S. cerevisiae. The target processes of two inhibitors (myriocin and aureobasidin A) are also shown.
Paper: Sphingolipids Regulate the Yeast High-Osmolarity Glycerol Response Pathway. Mirai Tanigawa, et al. Mol Cell Biol. 2012 Jul;32(14):2861-2870. PMC3416194, F1
Pathway figure: Schematic representation of the HOG pathway
